MNXR194015: reaction in the MetaNetX namespace

Reaction: PMF [side 1] + beta-D-Man-(1->4)-alpha-L-Rha-(1->3)-alpha-D-Gal-diphospho-di-trans,octa-cis-undecaprenol [side 2] = PMF [side 2] + beta-D-Man-(1->4)-alpha-L-Rha-(1->3)-alpha-D-Gal-diphospho-di-trans,octa-cis-undecaprenol [side 1]
Mass and charge balanced. Transport between compartments.
Compounds:
- PMF (MNXM01; mnx:PMF), H, charge 1, SMILES [H+]
- beta-D-Man-(1->4)-alpha-L-Rha-(1->3)-alpha-D-Gal-diphospho-di-trans,octa-cis-undecaprenol (MNXM1128735; chebi:167469), C73H120O21P2, charge -2, SMILES CC(C)=CCC/C(C)=C/CC/C(C)=C/CC/C(C)=C\CC/C(C)=C\CC/C(C)=C\CC/C(C)=C\CC/C(C)=C\CC/C(C)=C\CC/C(C)=C\CC/C(C)=C\COP(=O)([O-])OP(=O)([O-])O[C@H]1O[C@H](CO)[C@H](O)[C@H](O[C@@H]2O[C@@H](C)[C@H](O[C@@H]3O[C@H](CO)[C@@H](O)[C@H](O)[C@@H]3O)[C@@H](O)[C@H]2O)[C@H]1O
EC numbers: 7.5.99.a

The same reaction in each source database:
- MetaCyc TRANS-RXN-435: beta-D-Man--(1->4)-alpha-L-Rha-(1->3)-alpha-D-Gal-PP-Und [inside] + H+ [outside] => beta-D-Man--(1->4)-alpha-L-Rha-(1->3)-alpha-D-Gal-PP-Und [outside] + H+ [inside]
